MNXR205399: reaction in the MetaNetX namespace

Reaction: (S)-carnitine (MNXM1105736) [side 1] + Octadecenoylcarnitine(11) (MNXM1560547) [side 2] = (S)-carnitine (MNXM1105736) [side 2] + Octadecenoylcarnitine(11) (MNXM1560547) [side 1]
Mass and charge balanced. Transport between compartments.
Compounds:
- (S)-carnitine (MNXM1105736; chebi:11060), C7H15NO3, charge 0, SMILES C[N+](C)(C)C[C@@H](O)CC(=O)[O-]
- Octadecenoylcarnitine(11) (MNXM1560547; vmhM:M02638), C25H48NO4, charge 1, SMILES CCCCCCC=CCCCCCCCCCC(=O)OC(CC(=O)O)C[N+](C)(C)C

The same reaction in each source database:
- VMH HMR_2670: L-Carnitine [cytosol] + Octadecenoylcarnitine(11) [mitochondrion] => L-Carnitine [mitochondrion] + Octadecenoylcarnitine(11) [cytosol]
- VMH HMR_2831: L-Carnitine [cytosol] + Octadecenoylcarnitine(11) [endoplasmic reticulum] => L-Carnitine [endoplasmic reticulum] + Octadecenoylcarnitine(11) [cytosol]
